Ortholog: glutathione peroxidase-type tryparedoxin peroxidase
KEGG ortholog K11207
Symbol: TDPX
EC: 1.11.1.-

Reactions catalysed
* Tryparedoxin + ROOH <=> Tryparedoxin disulfide + H2O + ROH (R08360)

Pathways
* Glutathione metabolism (map00480)
* Metabolic pathways (map01100)

References
* Konig J and Fairlamb AH. A comparative study of type I and type II tryparedoxin peroxidases in Leishmania major. FEBS J 274:5643-58 (2007) PMID:17922848 [L.major]
* Hillebrand H et al. A second class of peroxidases linked to the trypanothione metabolism. J Biol Chem 278:6809-15 (2003) PMID:12466271 [T.brucei]
